Category: SLC45 family of putative sugar transporters
Organism: Homo sapiens
Source: scConnect, family

Members (4):
SLC45A1, SLC45A2, SLC45A3, SLC45A4